A KEGG ortholog group

This ortholog is uncharacterized protein.
KEGG ortholog K09964

[Genes in model organisms]
* Pseudomonas aeruginosa PAO1: PA4364
